Participants:
- pravastatin [pravastatin(1−)] (inside): CHEBI:63660; formula C23H35O7, charge -1; SMILES CC[C@H](C)C(=O)O[C@H]1C[C@H](O)C=C2C=C[C@H](C)[C@H](CC[C@@H](O)C[C@@H](O)CC(=O)[O-])[C@H]21
- ATP [ATP(4−)]: CHEBI:30616; formula C10H12N5O13P3, charge -4; SMILES Nc1ncnc2c1ncn2[C@@H]1O[C@H](COP(=O)([O-])OP(=O)([O-])OP(=O)([O-])[O-])[C@@H](O)[C@H]1O
- H2O [water]: CHEBI:15377; formula H2O, charge 0; SMILES O
- pravastatin [pravastatin(1−)] (outside): CHEBI:63660; formula C23H35O7, charge -1; SMILES CC[C@H](C)C(=O)O[C@H]1C[C@H](O)C=C2C=C[C@H](C)[C@H](CC[C@@H](O)C[C@@H](O)CC(=O)[O-])[C@H]21
- ADP [ADP(3−)]: CHEBI:456216; formula C10H12N5O10P2, charge -3; SMILES Nc1ncnc2c1ncn2[C@@H]1O[C@H](COP(=O)([O-])OP(=O)([O-])[O-])[C@@H](O)[C@H]1O
- phosphate [hydrogenphosphate]: CHEBI:43474; formula HO4P, charge -2; SMILES O=P([O-])([O-])O
- H(+) [hydron]: CHEBI:15378; formula H, charge 1; SMILES [H+]
Reaction SMILES (left to right): [H][C@@]12C(=C[C@@H](O)C[C@@H]1OC(=O)[C@@H](C)CC)/C=C\[C@H](C)[C@@H]2CC[C@@H](O)C[C@@H](O)CC(=O)[O-].NC1=NC=NC2=C1N=CN2[C@@H]1O[C@H](COP(=O)([O-])OP(=O)([O-])OP(=O)([O-])[O-])[C@@H](O)[C@H]1O.[H]O[H]>>[H][C@@]12C(=C[C@@H](O)C[C@@H]1OC(=O)[C@@H](C)CC)/C=C\[C@H](C)[C@@H]2CC[C@@H](O)C[C@@H](O)CC(=O)[O-].NC1=NC=NC2=C1N=CN2[C@@H]1O[C@H](COP(=O)([O-])OP(=O)([O-])[O-])[C@@H](O)[C@H]1O.O=P([O-])([O-])O.[H+]
Status: approved, transport across a membrane, chemically balanced.

Enzymes curated in Swiss-Prot (5 proteins, 5 organisms):
- Homo sapiens (Human): ABCB11, Bile salt export pump (O95342; physiological direction left-to-right; experimental; PMID:15901796)
- Rattus norvegicus (Rat): Abcb11, Bile salt export pump (O70127; physiological direction left-to-right; experimental; PMID:15901796)
- Canis lupus familiaris (Dog) (Canis familiaris): Abcb11e, Bile salt export pump (B8K1W2; physiological direction left-to-right; by similarity)
- Mus musculus (Mouse): Abcb11, Bile salt export pump (Q9QY30; physiological direction left-to-right; by similarity)
- Oryctolagus cuniculus (Rabbit): ABCB11, Bile salt export pump (Q9N0V3; physiological direction left-to-right; by similarity)

Literature: PMID:15901796

These participants make up RHEA:63908: pravastatin(in) + ATP + H2O = pravastatin(out) + ADP + phosphate + H(+)
